Pathway figure: Systemic Immune Dyshomeostasis Model and Pathways in Alzheimer’s Disease.
Paper: Systemic Immune Dyshomeostasis Model and Pathways in Alzheimer’s Disease. Puneet Talwar, et al. Front Aging Neurosci. 2019;11:290. PMC6838686, F2
Automatic matches of the figure's words to Homo sapiens gene names (unchecked): GSK3B, CCR2, PC, PEMT, CHAT, IL6, IL18, NGF, BDNF, APOE

Caption: Pathways showing systemic immune dyshomeostasis and the effect of inflammatory trigger insults on cholinergic signaling in AD: the figure shows crosstalk among “trigger insults/inflammatory stimulus” i.e., polymicrobial infection, chronic stress, pro-inflammatory diet and cholinergic signaling to put forward the “Systemic Immune Dyshomeostasis” model as to connect the events leading to AD development and progression. All three trigger insults lead to altered cholinergic signaling pathway in brain, bone marrow, liver and gut by modulating: (a) one carbon (1C) metabolism; (b) bone marrow-derived monocytes and bone marrow-derived mesenchymal stem cells (BMSCs); (c) gut microbiome, hypothalamic pituitary axis; and (d) glucocorticoid regulation culminating in immune alteration and autoimmunity (e). The Violet shaded circles represent the “direct players,” the gray shaded circles represent the “indirect players” and the orange shaded circles represent the “pathological players” in AD pathogenesis cascade. *Infection, stress and inflammatory diet; Hcy, Homocysteine; PE, Phosphatidylethanolamine; PC, Phosphatidylcholine; PEMT, Phosphatidylethanolamine N-methyltransferase; ChAT, Choline O-Acetyltransferase; nAChR, Nicotinic acetylcholine receptors; GSK3β, Glycogen synthase kinase 3 beta; IL, interleukins; TNFα, Tumor necrosis factor alpha; IFNγ, interferon γ; hBMSCs, human bone marrow-derived mesenchymal stem cells; hNSCs, human neural stem cells; bFGF, basic fibroblast growth factor; EGF, Epidermal growth factor; NGF, Nerve growth factor; ApoE, Apolipoprotein E; Aβ, Amyloid beta; CCL2, C-C Motif Chemokine Ligand 2; CCR2, C-C chemokine receptor type 2.
